Curated chemical-gene interactions, Comparative Toxicogenomics Database
Organism: Equus caballus

Effects on cell and tissue processes:
- the compound promotes the reaction [Tetradecanoylphorbol Acetate results in increased reactive oxygen species metabolic process], in Neutrophils (PMID 24060682)

Compound: Salicylic Acid (MeSH D020156)
